Model illustrating the signaling cascades leading to an increase in protein synthesis
4E-BP1, a repressor of mRNA translation, is phosphorylated and inactivated by the Akt(PKB) signaling pathway. Anne-Claude Gingras, et al. Genes Dev. 1998 Feb 15;12(4):502-513. PMC316523, F8

A model illustrating the signaling cascades leading to an increase in protein synthesis. PI 3-kinase, Akt, and FRAP/mTOR are downstream effectors of growth factor receptors that lead to phosphorylation of the 4E-BPs, and subsequent activation of eIF4E. For details see Discussion.

Automatic matches of the figure's words to Homo sapiens gene names (unchecked): PIK3R3, PIK3CD, AKT3, ELF4, AKT1, MTOR, PIK3CG, PIK3CB, PIK3CA, PIK3R4, AKT2, PIK3R5, PIK3R6, SART3
